Pathway: molybdopterin biosynthesis
Organism: Drosophila grimshawi (Hawaiian fruit fly) (Idiomyia grimshawi)

Class: Cofactor biosynthesis

Member: Molybdopterin synthase catalytic subunit, gene Mocs2B, UniProt B4JHP4, EC 2.8.1.12
  2 [molybdopterin-synthase sulfur-carrier protein]-C-terminal-Gly-aminoethanethioate + cyclic pyranopterin phosphate + H2O = molybdopterin + 2 [molybdopterin-synthase sulfur-carrier protein]-C-terminal Gly-Gly + 2 H(+) [RHEA:26333]
  Location: Cytoplasm
  Function: Catalytic subunit of the molybdopterin synthase complex, a complex that catalyzes the conversion of precursor Z into molybdopterin. Acts by mediating the incorporation of 2 sulfur atoms from thiocarboxylated Mocs2A into precursor Z to generate a dithiolene group.
  Evidence for the pathway: by sequence model
Member: Adenylyltransferase and sulfurtransferase MOCS3, gene Uba4, UniProt B4JBC4, EC 2.7.7.80, 2.8.1.11
  [molybdopterin-synthase sulfur-carrier protein]-C-terminal Gly-Gly + ATP + H(+) = [molybdopterin-synthase sulfur-carrier protein]-C-terminal Gly-Gly-AMP + diphosphate [RHEA:43616]
  [molybdopterin-synthase sulfur-carrier protein]-C-terminal Gly-Gly-AMP + S-sulfanyl-L-cysteinyl-[cysteine desulfurase] + AH2 = [molybdopterin-synthase sulfur-carrier protein]-C-terminal-Gly-aminoethanethioate + L-cysteinyl-[cysteine desulfurase] + A + AMP + 2 H(+) [RHEA:48612]
  Cofactors: Zn(2+)
  Location: Cytoplasm, cytosol
  Function: Plays a central role in 2-thiolation of mcm(5)S(2)U at tRNA wobble positions of cytosolic tRNA(Lys), tRNA(Glu) and tRNA(Gln). Also essential during biosynthesis of the molybdenum cofactor. Acts by mediating the C-terminal thiocarboxylation of sulfur carriers URM1 and MOCS2A. Its N-terminus first activates URM1 and MOCS2A as acyl-adenylates (-COAMP), then the persulfide sulfur on the catalytic cysteine is transferred to URM1 and MOCS2A to form thiocarboxylation (-COSH) of their C-terminus. The reaction probably involves hydrogen sulfide that is generated from the persulfide intermediate and that acts as a nucleophile towards URM1 and MOCS2A. Subsequently, a transient disulfide bond is formed. Does not use thiosulfate as sulfur donor; NFS1 probably acting as a sulfur donor for thiocarboxylation reactions.
  Evidence for the pathway: by sequence model
Member: Molybdenum cofactor sulfurase, gene mal, UniProt B4JXP7, EC 2.8.1.9
  Mo-molybdopterin + L-cysteine + AH2 = thio-Mo-molybdopterin + L-alanine + A + H2O [RHEA:42636]
  Cofactors: pyridoxal 5'-phosphate
  Evidence for the pathway: by similarity
